Variant: SMC1 mutation
KEGG variant 8243v1, Homo sapiens
Type: Loss of function
Gene: SMC1A  structural maintenance of chromosomes 1A

Variations:
* mutations; OmimVar: 300040

Networks:
* Chromosome cohesion and segregation (nt06512)

Diseases:
* Early infantile epileptic encephalopathy (H00606)
* Cornelia de Lange syndrome (H00631)

References:
* Musio A et al. X-linked Cornelia de Lange syndrome owing to SMC1L1 mutations. Nat Genet 38:528-30 (2006) doi:10.1038/ng1779
* Jansen S et al. De novo loss-of-function mutations in X-linked SMC1A cause severe ID and therapy-resistant epilepsy in females: expanding the phenotypic spectrum. Clin Genet 90:413-419 (2016) doi:10.1111/cge.12729
